Organism: Psychrobacter sp. (strain PRwf-1)

Sub-pathway: L-seryl-tRNA(Sec) from L-serine and tRNA(Sec)
Step 1 of 1: Serine--tRNA ligase, gene serS (PsycPRwf_1539), UniProt A5WFN9, EC 6.1.1.11
  tRNA(Ser) + L-serine + ATP = L-seryl-tRNA(Ser) + AMP + diphosphate + H(+) [RHEA:12292]
  tRNA(Sec) + L-serine + ATP = L-seryl-tRNA(Sec) + AMP + diphosphate + H(+) [RHEA:42580]
  Location: Cytoplasm
  Evidence for the pathway: by sequence model

Pathway: selenocysteinyl-tRNA(Sec) biosynthesis (aminoacyl-trna biosynthesis) in Psychrobacter sp. (strain PRwf-1).
